(25R)-3alpha,7alpha-Dihydroxy-5beta-cholestanoyl-CoA (cpd17482) in ModelSEED biochemistry

formula C48H76N7O19P3S, charge -4; SMILES C[C@H](CCC[C@@H](C)[C@H]1CC[C@H]2[C@@H]3[C@H](O)C[C@@H]4C[C@H](O)CC[C@]4(C)[C@H]3CC[C@]12C)C(=O)SCCNC(=O)CCNC(=O)[C@H](O)C(C)(C)COP(=O)([O-])OP(=O)([O-])OC[C@H]1O[C@@H](n2cnc3c(N)ncnc32)[C@H](O)[C@@H]1OP(=O)([O-])[O-]; InChIKey SBYLHTNKEWSLBA-NOMRFMDASA-J

Synonyms: 3alpha,7alpha-dihydroxy-5beta-cholestanoyl-CoA

KEGG C17345; MetaCyc CPD-72

Formed in:
- ATP + CoA + 3alpha,7alpha-Dihydroxy-5beta-cholestanate <=> PPi + AMP + (25R)-3alpha,7alpha-Dihydroxy-5beta-cholestanoyl-CoA (rxn14212, EC 6.2.1.28, 6.2.1.7)
Consumed in:
- (25R)-3alpha,7alpha-Dihydroxy-5beta-cholestanoyl-CoA <=> (25S)-3alpha,7alpha-Dihydroxy-5beta-cholestanoyl-CoA (rxn14274, EC 5.1.99.4)